Pathway figure: Metabolic control of T-cell related to tryptophan metabolism
Paper: Metabolic Targets for Treatment of Autoimmune Diseases. Paramarjan Piranavan, et al. Immunometabolism. ;2(2):e200012. PMC7184931, F2
Text mining of the figure suggests these Homo sapiens genes: AHR, MTOR, APC, TH

Caption: Metabolic control of T-cell related to tryptophan metabolism. Inflammatory cytokines like interferon known to enhance expression of key enzyme IDO. This results in tryptophan depletion as majority of the resident tryptophan is metabolized via KP, and increase in KYN. Depletion of Tryptophan activates the GCN2 kinase pathway and inhibits mTOR pathway. KYN can enhance AhR/mTOR activity, and may increase the risk of thrombosis in anti-phospholipid syndrome. KYN also through AhR/mTOR can increase Th17 differentiation and block Treg differentiation. GCN2 kinase pathway can inhibit mTOR activity and enhance autophagy. IDO inhibitors, mTOR inhibitors, and GCN2 agonist are some of the potential targets in this pathway that can be utilized to treat autoimmune diseases. Note: KYN = Kynurenine, KP = KYN pathway; IDO = indoleamine 2,3-dioxygenase; AhR = aryl hydrocarbon receptor; mTOR = mammalian target of rapamycin; GCN 2 = General Control Nonderepressible; TNF = tumour necrosis factor, IL = interleukin; IFN = interferon.
